Organism: Shewanella putrefaciens (strain CN-32 / ATCC BAA-453)

Member: tRNA-cytidine(32) 2-sulfurtransferase, gene ttcA (Sputcn32_1949), UniProt A4Y6T9, EC 2.8.1.-
  cytidine(32) in tRNA + S-sulfanyl-L-cysteinyl-[cysteine desulfurase] + AH2 + ATP => 2-thiocytidine(32) in tRNA + L-cysteinyl-[cysteine desulfurase] + A + AMP + diphosphate + H(+) [RHEA:57048]
  Cofactors: Mg(2+), [4Fe-4S] cluster
  Location: Cytoplasm
  Evidence for the pathway: by sequence model

Pathway: tRNA modification in Shewanella putrefaciens (strain CN-32 / ATCC BAA-453).
